Pigment biosynthesis in Metarhizium anisopliae (strain ARSEF 549)

Class: Pigment biosynthesis

Member: Laccase 1, gene Mlac1, UniProt A0A0B4F1I0, EC 1.10.3.-
  Cofactors: Cu cation
  Location: Cell surface
  Function: Laccase; part of the Pks1 gene cluster that mediates the biosynthesis of an anthraquinone derivative pigment that contributes to conidial pigmentation that provides protection from UV radiation, heat and cold stress (PubMed:20382249, PubMed:29958281). The polyketide synthase Pks1 produces 1-acetyl-2,4,6,8-tetrahydroxy-9,10-anthraquinone though condensation of acetyl-CoA with malonyl-CoA (Probable). The dehydratase EthD and the laccase Mlac1 further convert the anthraquinone derivative into the final conidial pigment (Probable) (PubMed:20382249).
  Evidence for the pathway: experimental (PMID:20382249)
